Reaction: H2O + HMBOA glucoside <-> beta-D-Glucose + HMBOA (SABIO-RK)
MetaNetX Reaction: MNXR172271

Secale cereale: beta-glucosidase (EC 3.2.1.21).
  - H2O + HMBOA glucoside => beta-D-Glucose + HMBOA; pH 5.5, 30 °C; Km(HMBOA glucoside) 0.000893 M, Vmax 0.001005 katal g^-1
Triticum aestivum: beta-glucosidase (EC 3.2.1.21).
  - H2O + HMBOA glucoside => beta-D-Glucose + HMBOA; pH 5.5, 30 °C; Km(HMBOA glucoside) 0.00032 M, Vmax 0.00054 katal g^-1